MNXR146835: thiol oxidase

Reaction: H2O2 + R'C(R)S-S(R)CR' = O2 + 2 R'C(R)SH
Mass and charge balanced.
Compounds:
- H2O2 (MNXM732620; chebi:16240), H2O2, charge 0, SMILES [H]OO[H]
- R'C(R)S-S(R)CR' (MNXM736910; metacycM:CPD-8529), C2H2S2*4, charge 0, SMILES [*]C([*])SSC([*])[*]
- O2 (MNXM735438; chebi:15379), O2, charge 0, SMILES O=O
- R'C(R)SH (MNXM737763; metacycM:Sulfhydryls), CH2S*2, charge 0, SMILES [*]C([*])S
EC numbers: 1.8.3.2 (thiol oxidase)

The same reaction in each source database:
- MetaCyc THIOL-OXIDASE-RXN: dioxygen + 2 R'C(R)SH => R'C(R)S-S(R)CR' + hydrogen peroxide
